MNXR202362: reaction in the MetaNetX namespace

Reaction: L-seryl-[protein] (MNXM1091328) + ADP-D-glycero-beta-D-manno-heptose (MNXM1107947) = O-(D-glycero-alpha-D-manno-heptosyl)-L-seryl-[protein] (MNXM1563412) + ADP (MNXM40333)
Not balanced or not checked.
Compounds:
- L-seryl-[protein] (MNXM1091328; rheaG:9863)
- ADP-D-glycero-beta-D-manno-heptose (MNXM1107947; chebi:59967), C17H25N5O16P2, charge -2, SMILES NC1=C2N=CN([C@@H]3O[C@H](COP(=O)([O-])OP(=O)([O-])O[C@@H]4O[C@H]([C@H](O)CO)[C@@H](O)[C@H](O)[C@@H]4O)[C@@H](O)[C@H]3O)C2=NC=N1
- O-(D-glycero-alpha-D-manno-heptosyl)-L-seryl-[protein] (MNXM1563412; rheaG:18605)
- ADP (MNXM40333; chebi:456216), C10H12N5O10P2, charge -3, SMILES NC1=NC=NC2=C1N=CN2[C@@H]1O[C@H](COP(=O)([O-])OP(=O)([O-])[O-])[C@@H](O)[C@H]1O

The same reaction in each source database:
- Rhea 75903: ADP-D-glycero-beta-D-manno-heptose + L-seryl-[protein] = O-(D-glycero-alpha-D-manno-heptosyl)-L-seryl-[protein] + ADP + H(+)
